Pathway: hydrogen sulfide biosynthesis
Organism: Gloeobacter violaceus (strain ATCC 29082 / PCC 7421)

Class: Sulfur metabolism

Sub-pathway: sulfite from sulfate
Step 1 of 3: Sulfate adenylyltransferase, gene sat (glr1084), UniProt Q7NLN7, EC 2.7.7.4
  sulfate + ATP + H(+) = adenosine 5'-phosphosulfate + diphosphate [RHEA:18133]
  Evidence for the pathway: by sequence model
Step 3 of 3: Phosphoadenosine 5'-phosphosulfate reductase, gene cysH (glr1656), UniProt Q7NK24, EC 1.8.4.8
  [thioredoxin]-disulfide + sulfite + adenosine 3',5'-bisphosphate + 2 H(+) = [thioredoxin]-dithiol + 3'-phosphoadenylyl sulfate [RHEA:11724]
  Location: Cytoplasm
  Function: Catalyzes the formation of sulfite from phosphoadenosine 5'-phosphosulfate (PAPS) using thioredoxin as an electron donor.
  Evidence for the pathway: by sequence model
